MNXR196200: feruloyl-CoA:p-coumaroyl-diketide-CoA C-feruloyltransferase (thioester-hydrolysing and decarboxylating)

Reaction: (E)-feruloyl-CoA + p-Coumaroyl-diketide-CoA + H2O = Demethoxycurcumin + CO2 + 4 H(+) + 2 CoA
Mass and charge balanced.
Compounds:
- (E)-feruloyl-CoA (MNXM1369395; chebi:87305), C31H40N7O19P3S, charge -4, SMILES COC1=CC(/C=C/C(=O)SCCNC(=O)CCNC(=O)[C@H](O)C(C)(C)COP(=O)([O-])OP(=O)([O-])OC[C@H]2O[C@@H](N3C=NC4=C3N=CN=C4N)[C@H](O)[C@@H]2OP(=O)([O-])[O-])=CC=C1O
- p-Coumaroyl-diketide-CoA (MNXM1371626; keggC:C17740), C32H44N7O19P3S, charge 0, SMILES CC(C)(COP(=O)(O)OP(=O)(O)OC[C@H]1O[C@@H](N2C=NC3=C2N=CN=C3N)[C@H](O)[C@@H]1OP(=O)(O)O)[C@@H](O)C(=O)NCCC(=O)NCCSC(=O)CC(=O)/C=C/C1=CC=C(O)C=C1
- H2O (WATER; mnx:WATER), H2O, charge 0, SMILES [H]O[H]
- Demethoxycurcumin (MNXM1371660; keggC:C17742), C20H18O5, charge 0, SMILES COC1=C(O)C=CC(/C=C/C(O)=C/C(=O)/C=C/C2=CC=C(O)C=C2)=C1
- CO2 (MNXM13; chebi:16526), CO2, charge 0, SMILES O=C=O
- H(+) (MNXM1; mnx:PROTON), H, charge 1, SMILES [H+]
- CoA (MNXM727276; chebi:57287), C21H32N7O16P3S, charge -4, SMILES CC(C)(COP(=O)([O-])OP(=O)([O-])OC[C@H]1O[C@@H](N2C=NC3=C2N=CN=C3N)[C@H](O)[C@@H]1OP(=O)([O-])[O-])[C@@H](O)C(=O)NCCC(=O)NCCS
EC numbers: 2.3.1.217 (curcumin synthase)

The same reaction in each source database:
- KEGG R08808 (feruloyl-CoA:p-coumaroyl-diketide-CoA C-feruloyltransferase (thioester-hydrolysing and decarboxylating)): p-Coumaroyl-diketide-CoA + Feruloyl-CoA + H2O <=> Demethoxycurcumin + 2 CoA + CO2
- MetaCyc RXN-11224: feruloyl-CoA + 4-coumaroylacetyl-CoA + H2O => demethoxycurcumin + 2 coenzyme A + CO2
